MRG-binding protein
KEGG ortholog K11343
Symbol: MRGBP

Pathways:
- ATP-dependent chromatin remodeling (map03082)

Functional classification:
- KEGG Orthology (KO) > Brite Hierarchies > Protein families: genetic information processing > Chromosome and associated proteins
- Chromosome and associated proteins > Eukaryotic type > Histone modification proteins > HAT complexes > TIP60 complex

Genes in model organisms:
- Homo sapiens (human): MRGBP
- Mus musculus (house mouse): Mrgbp
- Drosophila melanogaster (fruit fly): MrgBP
- Rattus norvegicus (rat): Mrgbp
- Danio rerio (zebrafish): mrgbp

References:
- Yamaguchi K et al. MRG-binding protein contributes to colorectal cancer development. Cancer Sci 102:1486-92 (2011) doi:10.1111/j.1349-7006.2011.01971.x
